MNXR202630: reaction in the MetaNetX namespace

Reaction: 5-(3,3'-dimethylguanidino)-2-oxopentanoate (MNXM1379807) + glycine (MNXM29) = N(omega),N('omega)-dimethyl-L-arginine (MNXM63043) + glyoxylate (MNXM69)
Mass and charge balanced.
Compounds:
- 5-(3,3'-dimethylguanidino)-2-oxopentanoate (MNXM1379807; chebi:197310), C8H15N3O3, charge 0, SMILES CN/C(NCCCC(=O)C(=O)[O-])=[NH+]/C
- glycine (MNXM29; chebi:57305), C2H5NO2, charge 0, SMILES [NH3+]CC(=O)[O-]
- N(omega),N('omega)-dimethyl-L-arginine (MNXM63043; chebi:197308), C8H19N4O2, charge 1, SMILES CN/C(NCCC[C@H]([NH3+])C(=O)[O-])=[NH+]\C
- glyoxylate (MNXM69; chebi:36655), C2HO3, charge -1, SMILES O=CC(=O)[O-]

The same reaction in each source database:
- Rhea 77315: N(omega),N('omega)-dimethyl-L-arginine + glyoxylate = 5-(3,3'-dimethylguanidino)-2-oxopentanoate + glycine
